coomassie Brilliant Blue
organism not stated, Comparative Toxicogenomics Database, MeSH C004692

Interactions in context:
- coomassie Brilliant Blue binds to and results in decreased activity of P2RX7 protein (PMID 15914640, 19666625, 21638035)
